Molecular representation of repressed (left), in absence of hh ligands and activated (right) KGN induced hh signalling pathway, in presence of hh ligands
Nanomedicine-Driven Approaches for Kartogenin Delivery: Advancing Chondrogenic Differentiation and Cartilage Regeneration in Tissue Engineering. Samapika Bhuyan, et al. Int J Nanomedicine. 2025;20(NA). PMC12174920, F6

Molecular representation of repressed (left), in absence of hh ligands and activated (right) KGN induced hh signalling pathway, in presence of hh ligands. Adapted from Ok CY, Singh RR, Vega F. Aberrant activation of the hedgehog signaling pathway in malignant hematological neoplasms. Am J Med. 2012;180(1):2–11. Copyright © 2012 American Society for Investigative Pathology. Published by Elsevier Inc. All rights reserved.62

Candidate Homo sapiens genes, from OCR of the figure and alias matching: SMO, GLI1, GLI3, GLI2, IHH, SHH, DHH
